Equation: N(6),N(6),N(6)-trimethyl-L-lysyl(27)-[histone H3] + 2 2-oxoglutarate + 2 O2 = N(6)-methyl-L-lysyl(27)-[histone H3] + 2 formaldehyde + 2 succinate + 2 CO2
Left side:
- N(6),N(6),N(6)-trimethyl-L-lysyl(27)-[histone H3]: GENERIC:15535; reactive part N(6),N(6),N(6)-trimethyl-L-lysine residue (CHEBI:61961, position 27)
- 2 x 2-oxoglutarate [2-oxoglutarate(2−)]: CHEBI:16810; formula C5H4O5, charge -2; SMILES O=C([O-])CCC(=O)C(=O)[O-]
- 2 x O2 [dioxygen]: CHEBI:15379; formula O2, charge 0; SMILES O=O
Right side:
- N(6)-methyl-L-lysyl(27)-[histone H3]: GENERIC:15544; reactive part N(6)-methyl-L-lysine residue (CHEBI:61929, position 27)
- 2 x formaldehyde: CHEBI:16842; formula CH2O, charge 0; SMILES C=O
- 2 x succinate [succinate(2−)]: CHEBI:30031; formula C4H4O4, charge -2; SMILES O=C([O-])CCC(=O)[O-]
- 2 x CO2 [carbon dioxide]: CHEBI:16526; formula CO2, charge 0; SMILES O=C=O
Reaction SMILES (left to right): *N[C@@H](CCCC[N+](C)(C)C)C(*)=O.O=C([O-])CCC(=O)C(=O)[O-].O=C([O-])CCC(=O)C(=O)[O-].O=O.O=O>>*N[C@@H](CCCC[NH2+]C)C(*)=O.[H]C([H])=O.[H]C([H])=O.O=C([O-])CCC(=O)[O-].O=C([O-])CCC(=O)[O-].O=C=O.O=C=O
Status: approved, chemically balanced.

Enzymes curated in Swiss-Prot (10 proteins, 5 organisms):
- Arabidopsis thaliana (Mouse-ear cress): JMJ32 (Q0WVR4; physiological direction left-to-right; experimental; PMID:25267112); JMJ30 (Q8RWR1; physiological direction left-to-right; experimental; PMID:25267112)
- Homo sapiens (Human): UTY (O14607; experimental; PMID:24798337); KDM6B (O15054; experimental; PMID:17713478, PMID:17825402, PMID:17851529, PMID:18003914); KDM6A (O15550; experimental; PMID:17713478, PMID:17761849, PMID:17851529, PMID:18003914)
- Oryza sativa subsp. japonica (Rice): JMJ705 (Q5N712; physiological direction left-to-right; experimental; PMID:24280387)
- Mus musculus (Mouse): Kdm6a (O70546; by similarity); Uty (P79457; by similarity); Kdm6b (Q5NCY0; by similarity)
- Pan troglodytes (Chimpanzee): UTY (Q6B4Z3; by similarity)

Literature: PMID:17825402, PMID:17761849, PMID:18003914, PMID:17851529, PMID:17923864

Enzyme classification: EC 1.14.11.68, [histone H3]-trimethyl-L-lysine(27) demethylase
Gene Ontology function: GO:0071558 histone H3K27me2/H3K27me3 demethylase activity
Cross-references: MetaCyc RXN-20640
Comment: Multi-step reaction: RHEA:60228 and RHEA:60232
Rhea entry RHEA:60224.
